Organism: Chelativorans sp. (strain BNC1)

Sub-pathway: L-tryptophan from chorismate
Step 2 of 5: Anthranilate phosphoribosyltransferase, gene trpD (Meso_1638), UniProt Q11HU2, EC 2.4.2.18
  N-(5-phospho-beta-D-ribosyl)anthranilate + diphosphate = 5-phospho-alpha-D-ribose 1-diphosphate + anthranilate [RHEA:11768]
  Cofactors: Mg(2+)
  Function: Catalyzes the transfer of the phosphoribosyl group of 5-phosphorylribose-1-pyrophosphate (PRPP) to anthranilate to yield N-(5'-phosphoribosyl)-anthranilate (PRA).
  Evidence for the pathway: by sequence model
Step 3 of 5: N-(5'-phosphoribosyl)anthranilate isomerase, gene trpF (Meso_0667), UniProt Q11KK8, EC 5.3.1.24
  N-(5-phospho-beta-D-ribosyl)anthranilate = 1-(2-carboxyphenylamino)-1-deoxy-D-ribulose 5-phosphate [RHEA:21540]
  Evidence for the pathway: by sequence model
Step 4 of 5: Indole-3-glycerol phosphate synthase, gene trpC (Meso_1639), UniProt Q11HU1, EC 4.1.1.48
  1-(2-carboxyphenylamino)-1-deoxy-D-ribulose 5-phosphate + H(+) = (1S,2R)-1-C-(indol-3-yl)glycerol 3-phosphate + CO2 + H2O [RHEA:23476]
  Evidence for the pathway: by sequence model
Step 5 of 5: Tryptophan synthase beta chain, gene trpB (Meso_0666), UniProt Q11KK9, EC 4.2.1.20
  (1S,2R)-1-C-(indol-3-yl)glycerol 3-phosphate + L-serine = D-glyceraldehyde 3-phosphate + L-tryptophan + H2O [RHEA:10532]
  Cofactors: pyridoxal 5'-phosphate
  Evidence for the pathway: by sequence model

Pathway: L-tryptophan biosynthesis (amino-acid biosynthesis) in Chelativorans sp. (strain BNC1).
